Fibrinogen
Type: complex
Organism: Homo sapiens
Identifier: SIGNOR-C311
Members: FGA, FGB, FGG

Targets:
Fibrinogen (complex) is a component of Fibrin (complex). PMID 18544683